Target: COA7
Organism: Homo sapiens
Identifier: Q96BR5
Protein name: Cytochrome c oxidase assembly factor 7

Regulation collected from pathway and interaction resources:
- MYC (Myc proto-oncogene protein) activates COA7 [SPIKE; PMID 17093053]

Intercellular roles and location: intracellular